Lactosylceramide + N-Acetylneuraminate <=> GM3 + H2O
KEGG reaction R03491

[Equation]
Lactosylceramide + N-Acetylneuraminate <=> GM3 + H2O

[Compounds]
- H2O (C00001, H2O)
- N-Acetylneuraminate (C00270, C11H19NO9)
- Lactosylceramide (C01290, C31H56NO13R)
- GM3 (C04730, C42H73N2O21R)

[Substrate-product pairs]
- N-Acetylneuraminate / GM3 (RC00028)
- Lactosylceramide / GM3 (RC00077)

[Pathways]
- Sphingolipid metabolism (map00600)
- Metabolic pathways (map01100)

[Enzymes]
- exo-alpha-sialidase (EC 3.2.1.18)

[Orthologs]
- sialidase-1 (NEU1, K01186): human NEU1
- sialidase-2/3/4 (NEU2_3_4, K12357): human NEU3, NEU4, NEU2

[Comment]
- Same as: R05999
